Possible Homo sapiens genes, matched automatically to the figure's text: GRB2, PAG1, SRC

Caption: SHP-2-mediated activation of ERK. Upon cytokine binding, a complex including SHP-2, growth factor receptor-bound protein 2 (GRB2), and Son of Sevenless (SOS) is formed at the receptor. Four molecular mechanisms linking the phosphatase activity of SHP-2 to the activation of the RAS-RAF-MEK (mitogen-activated protein kinase kinase or MAPKK)-extracellular signal-regulated kinase (ERK) pathway are schematically illustrated (A–D). CSK, c-src tyrosine kinase; GAB, GRB2-associated-binding protein; PAG1, phosphoprotein associated with glycosphingolipid microdomains; RAS-GAP, RAS-GTPase activating protein; SHC, Src homology 2 domain containing; SPRED1, Sprouty-related ena/vasodilator-stimulated phosphoprotein homology 1 domain-containing protein1.
Paper: SHP-2 in Lymphocytes' Cytokine and Inhibitory Receptor Signaling. Charlène Niogret, et al. Front Immunol. 2019;10:2468. PMC6823243, Figure 2
Pathway figure: SHP-2-mediated activation of ERK
